MNXR175170: xenobiotic-transporting ATPase

Reaction: 2-hydroxyphenazine (MNXM14268) [side 1] + H(+) (MNXM1) [side 2] + ADP (MNXM40333) [side 2] + phosphate (MNXM9) [side 2] = 2-hydroxyphenazine (MNXM14268) [side 2] + ATP (MNXM3) [side 2] + H2O (WATER) [side 2]
Mass and charge balanced. Transport between compartments.
EC numbers: 3.6.3.44 (Transferred entry: 7.6.2.2)

The same reaction in each source database:
- ModelSEED rxn18868 (xenobiotic-transporting ATPase; 3.6.3.44-RXN.ce.metaexp.CPD-9546_CPD-9546; ATP phosphohydrolase (steroid-exporting); ATP phosphohydrolase (xenobiotic-exporting); MDR protein; P-glycoprotein; PDR protein; multidrug-resistance protein; pleiotropic-drug-resistance protein; steroid-transporting ATPase): H2O [inside] + ATP [inside] + 2-hydroxy-5,10-diazaanthracene [inside] = ADP [inside] + Phosphate [inside] + H+ [inside] + 2-hydroxy-5,10-diazaanthracene [outside]
